Pathway: (R)-pantothenate biosynthesis
Organism: Trichlorobacter lovleyi (strain ATCC BAA-1151 / DSM 17278 / SZ) (Geobacter lovleyi)

Class: Cofactor biosynthesis

Sub-pathway: (R)-pantoate from 3-methyl-2-oxobutanoate
Step 1 of 2: 3-methyl-2-oxobutanoate hydroxymethyltransferase, gene panB (Glov_0957), UniProt B3E5K9, EC 2.1.2.11
  (6R)-5,10-methylene-5,6,7,8-tetrahydrofolate + 3-methyl-2-oxobutanoate + H2O = 2-dehydropantoate + (6S)-5,6,7,8-tetrahydrofolate [RHEA:11824]
  Cofactors: Mg(2+)
  Location: Cytoplasm
  Evidence for the pathway: by sequence model

Sub-pathway: (R)-pantothenate from (R)-pantoate and beta-alanine
Step 1 of 1: Pantothenate synthetase, gene panC (Glov_0958), UniProt B3E5L0, EC 6.3.2.1
  (R)-pantoate + beta-alanine + ATP = (R)-pantothenate + AMP + diphosphate + H(+) [RHEA:10912]
  Location: Cytoplasm
  Function: Catalyzes the condensation of pantoate with beta-alanine in an ATP-dependent reaction via a pantoyl-adenylate intermediate.
  Evidence for the pathway: by sequence model
